SynGO synapse annotation of Rac1
GO-CAM causal activity model. Organism: Mus musculus.
Rationale: Figure 4: Presynaptic Rac1 negatively regulates synaptic vesicle replenishment "Since Rac1 also has important functions during neuronal development, synaptogenesis, and postsynaptic plasticity (Govek et al., 2005; Hedrick and Yasuda, 2017; Tolias et al., 2011), we devised a system to isolate its mature presynaptic function by using a mixed hippocampal culture system where presynaptic wildtype (WT) or knock-out (KO) neurons expressed channelrhodopsin (ChR2), and light-evoked responses were recorded from postsynaptic WT neurons. ... In this system, loss of Rac1 is not expected until after synaptic maturation, assuming ~24 hr for Cre expression to begin and ~72 hr for turnover of the endogenous protein. ... Presynaptic Rac1 deletion did not affect the amplitude, charge transfer, or kinetics of single evoked EPSCs (Figure 4-figure supplement 2A,B,E). It also did not affect the paired pulse ratio (PPR) (Figure 4C). ... Finally, a high-frequency stimulation (HFS) train was used to probe synaptic vesicle recycling. ... Surprisingly, presynaptic Rac1 deletion reduced short-term synaptic depression in response to HFS (Figure 4E). There was no effect on asynchronous release during the train, as measured by the steady-state basal current (Figure 4-figure supplement 2C,F). Quantification of the cumulative EPSC curve showed that presynaptic Rac1 deletion increased the synaptic vesicle replenishment rate, without altering release probability or RRP size. Presynaptic Rac1 deletion from inhibitory neurons caused similar effects as in excitatory neurons; there were no effects on single evoked IPSCs (Figure 4-figure supplement 2G), PPR (Figure 4F), quantal events (Figure 4G), or asynchronous release during HFS trains (Figure 4-figure supplement 2D,H). However, there was a reduction in the short-term depression of IPSCs due to an increase in the synaptic vesicle replenishment rate (Figure 4H). Together, these data show that Rac1 negatively regulates synaptic vesicle replenishment at both excitatory and inhibitory synapses, suggesting that this is a common function of Rac1 across different kinds of presynaptic terminals.". Experimental description: M&M: "C57BL/6J mice (stock #000664) and H11Cas9 mice (stock #028239) were purchased from The Jackson Laboratory. Rac1fl/fl and Arpc3fl/fl;Ai14(Rosa26) mice have been described previously (Chrostek et al., 2006; Kim et al., 2015)."

Annotated activities:
1. activity of Rac1 [genetically encoded fluorescent electrophysiology assay, knockout, patch-clamp recording: PMID 34269176]
   part of: regulation of synaptic vesicle endocytosis (occurs in glutamatergic synapse (part of hippocampal formation)) [PMID 34269176]

Gene products: Rac1